# Fleck corneal dystrophy
KEGG disease H00957
Also called: Francois-Neetens speckled corneal dystrophy
Category: Nervous system disease

Fleck corneal dystrophy (FCD) is a rare corneal dystrophy characterized by multiple asymptomatic, non-progressive symmetric minute opacities disseminated throughout the corneal stroma. FCD does not affect vision and does not require treatment, but mild photophobia has been reported. Histopathology of the affected areas showed that the flecks correspond to areas of swollen keratocytes with cytoplasmic vesicles that contain lipids and mucopolysaccharides. FCD has been associated with mutations in the PIP5K3 gene encoding for an enzyme with a dual specificity that has both protein and lipid kinase activity.

[Genes]
PIP5K3 (phosphoinositide kinase, FYVE-type zinc finger containing)

[Pathways]
Inositol phosphate metabolism (hsa00562)
Phosphatidylinositol signaling system (hsa04070)
Phagosome (hsa04145)
Regulation of actin cytoskeleton (hsa04810)

[Classification]
Human diseases in ICD-11 classification > 09 Diseases of the visual system > Disorders of the eyeball anterior segment > Disorders of the cornea > 9A70  Hereditary corneal dystrophies

[Cross-references]
ICD-11: 9A70.Y
MeSH: C563256
OMIM: 121850

[References]
Klintworth GK. Corneal dystrophies. Orphanet J Rare Dis 4:7 (2009) PMID:19236704 [description, gene]
Poulaki V and Colby K. Genetics of anterior and stromal corneal dystrophies. Semin Ophthalmol 23:9-17 (2008) PMID:18214787 [description, gene]
